Organism: Nocardioides sp. (strain ATCC BAA-499 / JS614)

Sub-pathway: pyridoxal 5'-phosphate from pyridoxamine 5'-phosphate
Step 1 of 1: Pyridoxine/pyridoxamine 5'-phosphate oxidase, gene pdxH (Noca_0734), UniProt A1SEM4, EC 1.4.3.5
  pyridoxamine 5'-phosphate + O2 + H2O = pyridoxal 5'-phosphate + H2O2 + NH4(+) [RHEA:15817]
  pyridoxine 5'-phosphate + O2 = pyridoxal 5'-phosphate + H2O2 [RHEA:15149]
  Cofactors: FMN
  Evidence for the pathway: by sequence model

Sub-pathway: pyridoxal 5'-phosphate from pyridoxine 5'-phosphate
Step 1 of 1: Pyridoxine/pyridoxamine 5'-phosphate oxidase, gene pdxH (Noca_0734), UniProt A1SEM4, EC 1.4.3.5
  pyridoxamine 5'-phosphate + O2 + H2O = pyridoxal 5'-phosphate + H2O2 + NH4(+) [RHEA:15817]
  pyridoxine 5'-phosphate + O2 = pyridoxal 5'-phosphate + H2O2 [RHEA:15149]
  Cofactors: FMN
  Evidence for the pathway: by sequence model

Pathway: pyridoxal 5'-phosphate salvage (cofactor metabolism) in Nocardioides sp. (strain ATCC BAA-499 / JS614).
